Complex: MAML1-RBP-Jkappa-Notch2 complex
Species: Mus musculus
Database: CORUM
Description: MAML1 binds to the ankyrin repeat domain of all four mammalian NOTCH receptors, forms a DNA-binding complex with intracellular domain of Notch and RBP-Jkappa, and amplifies NOTCH-induced transcription of HES1.
Functions: positive regulation of transcription, DNA-templated; DNA binding; Notch signaling pathway; nucleus
Cell line: COS cells
Purification: anti tag coimmunoprecipitation
Reference: PMID 11101851

Subunits (3):
- Maml1 (mastermind like transcriptional coactivator 1): Mastermind-like protein 1
- Notch2 (notch 2): Neurogenic locus notch homolog protein 2
- Rbpj (recombination signal binding protein for immunoglobulin kappa J region): Recombining binding protein suppressor of hairless
